EC 3.4.22.69: SARS coronavirus main proteinase (BRENDA) (part 1 of 9)
Reaction: TSAVLQ-/-SGFRK-NH2 and SGVTFQ-/-!GKFKK the two peptides corresponding to the two self-cleavage sites of the SARS 3C-like proteinase are the two most reactive peptide substrates. The enzyme exhibits a strong preference for substrates containing Gln at P1 position and Leu at P2 position.
Class: Hydrolases > Acting on peptide bonds (peptidases) > Cysteine endopeptidases
Synonyms: 3C-like protease, 3CL protease, 3cLpro, C30.004, chymotrypsin-like protease, coronavirus 3C-like protease, coronavirus M(pro), coronavirus main protease, main protease, Mpro, porcine transmissible gastroenteritis virus Mpro, SARS 3C-like protease, SARS 3C-like proteinase, SARS 3CL protease, SARS 3CLpro, SARS coronavirus 3C-like protease, SARS coronavirus 3C-like proteinase, SARS coronavirus 3CL protease, SARS coronavirus main peptidase, SARS coronavirus main protease, SARS coronavirus main proteinase, SARS coronavirus Mpro, SARS CoV main proteinase, SARS CoVMpro, SARS main protease, SARS Mpro, SARS-3CL protease, SARS-3CLpro, SARS-coronavirus 3CL protease, SARS-coronavirus main protease, SARS-CoV 3C-like peptidase, SARS-CoV 3C-like protease, SARS-CoV 3CL peptidase, SARS-CoV 3CL protease, SARS-CoV 3CLpro, SARS-CoV 3CLpro enzyme, SARS-CoV 3CLpro protease, SARS-CoV main protease, SARS-CoV Mpro, SARSCoV main protease, SARSCoV Mpro, severe acute respiratory syndrome coronavirus 3C-like protease, severe acute respiratory syndrome coronavirus 3CLpro, severe acute respiratory syndrome coronavirus main protease, severe acute respiratory syndrome coronavirus main proteinase, severe acute respiratory syndrome coronavirus Mpro, TGEV Mpro

Protein in Severe acute respiratory syndrome-related coronavirus: studied in [Xu 2005, Zhang 2004, Tan 2005, Graziano 2006b, Goetz 2007, Solowiej 2008, Hamill 2006, Chen 2006a, Niu 2008, Ghosh 2007, Chang 2007, Wu 2006, Shao 2007, Lai 2006, Liang 2006, Shi 2006, Chen 2006b, Yang 2006, Lu 2006, Wen 2007, Lee 2007, Yin 2007, Zheng 2007, Lin 2008, Fan 2004]; studied in [Zhang 2008, Mukherjee 2008, Shao 2008, Akaji 2008, Ghosh 2008, Phakthanakanok 2009, Bacha 2008, Yang 2008, Kuo 2009a, Chen 2008b, Lee 2009, Taranto 2008, Zhong 2008, Shi 2008, Chu 2006, Zhong 2009, Regnier 2009, Ryu 2010, Ramajayam 2010, Cheng 2010, Luo 2009, Kuo 2009b, Li 2010, Barrila 2010, Okamoto 2010]; studied in [Nguyen 2011, Ahn 2010, Chuck 2010, Thanigaimalai 2013b]; virus infected Vero cells [Graziano 2006a]; 1a (P0C6U8) [Zhu 2011, Akaji 2011]; 1a (P0C6U8) (polyprotein; SARS CoV) [Wu 2013]; SARS CoV [Paasche 2014, Thanigaimalai 2013a, Muramatsu 2013]; SARS-CoV [Turlington 2013]; rep (P0C6X7) (human, i.e. SARS-CoV) [Krichel 2020, Ohnishi 2019, Yoshizawa 2020, Konno 2017, Teruya 2016, Morse 2020, Wang 2017, Jo 2020, Muramatsu 2016, Lim 2019]; rep (P0C6X7) (rep (P0C6X7): human, i.e. SARS-CoV; rep (P0C6X7): replicase polyprotein; human, i.e. SARS-CoV) [Shimamoto 2015]; human, i.e. SARS-CoV [Li 2016]; 1a (P0C6U8) (human, i.e. SARS-CoV) [Zhang 2020]
Natural substrates and products in Severe acute respiratory syndrome-related coronavirus: coronavirus polyprotein + H2O -> ? (3CLpro processes the translated polyproteins to functional viral proteins) [Zhang 2008]; the genomic RNA produces two large proteins with overlapping sequences, polyproteins 1a and 1ab, which are autocatalytically cleaved by two or three viral proteases to yield functional polypeptides. The key enzyme in this processing is SARS 3CL protease [Akaji 2008]; SARS-CoV 3CLpro mediates extensive proteolytic processing of two overlapping replicase polyproteins, pp1a (486000 Da) and pp1ab (790000 Da), to yield the corresponding functional polypeptides that are essential for SARSCoV replication and transcription processes [Chu 2006]; 3CLpro cleaves the replicase polyproteins at 11 sites with the conserved Gln-(Ser, Ala, Gly) sequences [Kuo 2009b]; Dabcyl-KTSAVLQSGFRKME-EDANS + H2O -> Dabcyl-KTSAVLQ + SGFRKME-EDANS [Barrila 2010]; coronavirus polyprotein + H2O -> ? (during the formation of the coronaviral replication/transcription complex, essential steps include processing of the conserved polyprotein nsp7-10 region by the main protease Mpro and subsequent complex formation of the released nsps) [Krichel 2020]
Substrates and products in Severe acute respiratory syndrome-related coronavirus: (Ala-Arg-Leu-Gln-NH)2-rhodamine -> rhodamine 110 + (Ala-Arg-Leu-Gln-NH)-rhodamine [Graziano 2006a]; SWTSAVLQSGFRKWA + H2O -> ? [Tan 2005]; acetyl-TSAVLH-7-amido-4-carbamoyl-coumarin + H2O -> acetyl-TSAVLH + 7-amino-4-carbamoyl-coumarin (SARS-CoV 3Clpro prefers Gln over His in P1 position. Unlike SARS-CoV 3Clpro, His is strongly preferred in the P1 position by 3C-like proteases from infectious bronchitis virus murine hepatitis virus) [Goetz 2007]; acetyl-TSTKLQ-7-amido-4-carbamoyl-coumarin + H2O -> acetyl-TSTKLQ + 7-amino-4-carbamoyl-coumarin (optimized fluorogenic peptide substrate. The enzyme exhibits a strong preference for P1 Gln containing substrates and P2 Leu containing substrates) [Goetz 2007]; complete description of the tetrapeptide substrate specificity of 3Clpro using fully degenerate peptide libraries consisting of all 160 000 possible naturally occurring tetrapeptides. P1-Gln P2-Leu specificity and elucidate a novel preference for P1-His containing substrates equal to the expected preference for P1-Gln [Goetz 2007]; a complete description of the tetrapeptide substrate specificity of 3Clpro using fully degenerate peptide libraries consisting of all 160000 possible naturally occurring tetrapeptides. The enzyme exhibits a strong preference for P1 Gln containing substrates and P2 Leu containing substrates. The enzyme also shows a strong preference for P1 histidine containing substrates. 3Clpro has extended substrate specificity at P5 and P6 preferring hydrophobic amino acids such as Leu [Goetz 2007]; a 3CLpro mechanism utilizes an electrostatic trigger to initiate the acylation reaction, a cysteine-histidine catalytic dyad ion pair, an enzyme-facilitated release of P1, and a general base catalyzed deacylation reaction [Solowiej 2008]; SITSAVLQ-p-nitroanilide + H2O -> ? [Solowiej 2008]; SITSAVLQ-p-nitrophenyl ester + H2O -> ? [Solowiej 2008]; SITSAVLQSGFRKMA + H2O -> ? [Solowiej 2008]; [4-(4-dimethylaminophenylazo)benzoic acid]-KTSAVLQSGFRKME-5-['-(aminoethyl)amino]-naphthalenesulfonic acid + H2O -> ? [Solowiej 2008]; [4-(4-dimethylaminophenylazo)benzoic acid]-KTSAVLQSGFRKME-5-[2'-(aminoethyl)amino]-naphthalenesulfonic acid + H2O -> [4-(4-dimethylaminophenylazo)benzoic acid]-KTSAVLQ + SGFRKME-5-[2'-(aminoethyl)amino]-naphthalenesulfonic acid [Solowiej 2008]; [4-(4-dimethylaminophenylazo)benzoic acid]-KTSAVLQSGFRKME-[5-[2'-(aminoethyl)amino]-naphthalenesulfonic acid] + H2O -> ? [Solowiej 2008, Wu 2006]
Substrates and products in Severe acute respiratory syndrome-related coronavirus: (CAL fluor red 610)-TSAVLQSGFRK(BHQ1) + H2O -> (CAL fluor red 610)-TSAVLQ + SGFRK(BHQ1) [Hamill 2006]; o-aminobenzoyl-TSAVLQSGFRY(3-NO2)G + H2O -> o-aminobenzoyl-TSAVLQ + SGFRY(3-NO2)G [Hamill 2006]; [4-(4-dimethylaminophenylazo)benzoic acid]-KNSTLQSGLRKE-[5-[2'-(aminoethyl)amino]-naphthalenesulfonic acid] + H2O -> ? [Chen 2006a]; AAVLQSGF-NH2 + H2O -> AAVLQ + SGF-NH2 [Lai 2006]; ATVRLQAGNAT + H2O -> ATVRLQ + AGNAT [Lai 2006, Fan 2004]; AVLQS-NH2 + H2O -> AVLQ + L-serinamide [Lai 2006]; AVLQSE-NH2 + H2O -> AVLQ + Ser-Glu-NH2 [Lai 2006]; AVLQSGF-NH2 + H2O -> AVLQ + SGF-NH2 [Lai 2006]; FYPKLQASQAW + H2O -> FYPKLQ + ASQAW [Lai 2006, Fan 2004]; KVATVQSKMSD + H2O -> KVATVQ + SKMSD [Lai 2006]; LAVLQSGF-NH2 + H2O -> LAVLQ + SGF-NH2 [Lai 2006]; LQSG-NH2 + H2O -> Leu-Gln + Ser-Gly-NH2 [Lai 2006]; NRATLQAIASE + H2O -> NRATLQ + AIASE [Lai 2006]; NVATLQAENVT + H2O -> NVATLQ + AENVT [Lai 2006]; PATVLQAVGAC + H2O -> PATVLQ + AVGAC [Lai 2006]; REPLMQSADAS + H2O -> REPLMQ + SADAS [Lai 2006]; SAALQSGF-NH2 + H2O -> SAALQ + SGF-NH2 [Lai 2006]; SAKLQSGF-NH2 + H2O -> SAKLQ + SGF-NH2 [Lai 2006]; SALLQSGF-NH2 + H2O -> SALLQ + SGF-NH2 [Lai 2006]; SATLQSGF-NH2 + H2O -> SATLQ + SGF-NH2 [Lai 2006]; SAVAQSGF-NH2 + H2O -> SAVAQ + SGF-NH2 [Lai 2006]; SAVFQSGF-NH2 + H2O -> SAVMQ + SGF-NH2 [Lai 2006]; SAVIQSGF-NH2 + H2O -> SAVIQ + SGF-NH2 [Lai 2006]; SAVKLQNNELS + H2O -> SAVKLQ + NNELS [Lai 2006]; SAVLESGF-NH2 + H2O -> SAVLE + SGF-NH2 [Lai 2006]; SAVLKSGF-NH2 + H2O -> SAVLK + SGF-NH2 [Lai 2006]; SAVLNSGF-NH2 + H2O -> SAVLN + SGF-NH [Lai 2006]; SAVLQAGF-NH2 + H2O -> SAVLQ + AGF-NH2 [Lai 2006]; SAVLQGGF-NH2 + H2O -> SAVLQ + GGF-NH2 [Lai 2006]; SAVLQLGF-NH2 + H2O -> SAVLQ + LGF-NH2 [Lai 2006]; SAVLQSGF-NH2 + H2O -> SAVLQ + SGF-NH2 [Lai 2006]; SAVMQSGF-NH2 + H2O -> SAVMQ + SGF-NH2 [Lai 2006]; SAVRQSGF-NH2 + H2O -> SAVRQ + SGF-NH2 [Lai 2006]; SAVVQSGF-NH2 + H2O -> SAVVQ + SGF-NH2 [Lai 2006]; SGVTFQGKFKK + H2O -> SGVTFQ + GKFKK [Lai 2006]; SLVLQSGF-NH2 + H2O -> SLVLQ + SGF-NH2 [Lai 2006]; STVLQSGF-NH2 + H2O -> STVLQ + SGF-NH2 [Lai 2006]; SVVLQSGF-NH2 + H2O -> SVVLQ + SGF-NH2 [Lai 2006]; TAVLQSGF-NH2 + H2O -> TAVLQ + SGF-NH2 [Lai 2006]; TFTRLQSLENV + H2O -> TFTRLQ + SLENV [Lai 2006, Fan 2004]; TSAVLQSGFRK-NH2 + H2O -> TSAVLQ + SGFRK-NH2 [Lai 2006]; TVKLQAGF-NH2 + H2O -> TVKLQ + AGF-NH2 [Lai 2006]; TVTLQSGF-NH2 + H2O -> TVTLQ + SGF-NH2 [Lai 2006]; TVVLQSGF-NH2 + H2O -> TVVLQ + SGF-NH2 [Lai 2006]; VLQS-NH2 + H2O -> VLQ + L-serinamide [Lai 2006]
Substrates and products in Severe acute respiratory syndrome-related coronavirus: VLQSG-NH2 + H2O -> VLQ + Ser-Gly-NH2 [Lai 2006]; VVTLQSGF-NH2 + H2O -> VVTLQ + SGF-NH2 [Lai 2006]; [4-(4-dimethylaminophenylazo)benzoic acid]-KTSAVLQSGF RKME-[5-[2'-(aminoethyl)amino]-naphthalenesulfonic acid] + H2O -> ? [Shi 2006]; 2-aminobenzoyl-TSAVLQSGFRK-2,4-dinitrophenyl amide + H2O -> 2-aminobenzoyl-TSAVLQ + SGFRK-2,4-dinitrophenyl amide [Lin 2008]; o-aminobenzoyl-TSAVLQSGFRK-2,4-dinitrophenyl amide + H2O -> o-aminobenzoyl-TSAVLQSGFRK + 2,4-dinitroaniline [Lin 2008]; KVATVQSKMSD + H2O -> KVATVQ + SKMSD (weak activity) [Fan 2004]; cuts the 11 peptides covering all of the 11 cleavage sites on the viral polyprotein with different efficiency [Fan 2004]; NRATLQAIASE + H2O -> NRATLQ + AIASE (weak activity) [Fan 2004]; NVATLQAENVT + H2O -> NVATLQ + AENVT (weak activity) [Fan 2004]; PHTVLQAVGAC + H2O -> PHTVLQ + AVGAC [Fan 2004]; REPLMQSADAS + H2O -> REPLMQ + SADAS (weak activity) [Fan 2004]; SAVKLQNNELS + H2O -> SAVKLQ + NNELS (weak activity) [Fan 2004]; SGVTFQGKFKK + H2O -> SGVTFQ + GKFKK (highest cleavage efficiency. The two peptides corresponding to the two self-cleavage sites of the SARS 3C-like proteinase are the two most reactive ones) [Fan 2004]; TSAVLQSGFRK-NH2 + H2O -> TSAVLQ + SGFRK-NH2 (highest cleavage efficiency. The two peptides corresponding to the two self-cleavage sites of the SARS 3C-like proteinase are the two most reactive ones) [Fan 2004]; 2-aminobenzoyl-SVTLQSG-Tyr(NO2)Arg + H2O -> ? [Zhang 2008]; GPFVDRQTAQAAGTDT-NH2 + H2O -> ? (1% of the activity with TSAVLQSGFRK-NH2) [Akaji 2008]; KVATVQSKMSD-NH2 -> ? (undecapeptide containing the non-canonical P3/P4 cleavage site of 3CL protease, 6% of the activity with TSAVLQSGFRK-NH2) [Akaji 2008]; TSAVLQSGFRK-NH2 + H2O -> TSAVLQ + SGFRK-NH2 (peptide containing the P1/P2 cleavage site, the N-terminal self-cleavage site of the protease, most suitable substrate) [Akaji 2008]; the S3 subsite of the SARS CoVMpro has a negative character. The electrostatic interactions between Glu47 and P3Lys play a key role in specific binding. These observations are very important and provide further information for structural-based drug design against SARS virus [Phakthanakanok 2009]; TVILQAGF + H2O -> TVILQ + Ala-Gly-Phe [Phakthanakanok 2009]; TVKLQAGF + H2O -> TVKLQ + Ala-Gly-Phe [Phakthanakanok 2009]; TVRLQAGF + H2O -> TVRLQ + Ala-Gly-Phe [Phakthanakanok 2009]; Dabcyl-KTSAVLQSGFRKMQ-EDANS + H2O -> Dabcyl-KTSAVLQ + SGFRKMQ-EDANS [Bacha 2008]
Substrates and products in Severe acute respiratory syndrome-related coronavirus: Dabcyl-KNSTLQSGLRKE-EDANS + H2O -> Dabcyl-KNSTLQ + SGLRKE-EDANS [Yang 2008]; Dabcyl-KTSAVLQSGFRKME-EDANS + H2O -> Dabcyl-KTSAVLQ + SGFRKME-EDANS [Kuo 2009a, Lee 2009, Nguyen 2011, Ahn 2010, Jo 2020]; EDANS-VNSTLQSGLRK-(Dabcyl)-M + H2O -> EDANS-VNSTLQ + SGLRK-(Dabcyl)-M [Chen 2008b]; SAVLQSGFRK + H2O -> SAVLQ + SGFRK [Lee 2009]; MCAAVLQSGFR-Lys(Dnp)-Lys-NH2 + H2O -> MCAAVLQ + Ser-Gly-Phe-Arg-Lys(Dnp)-Lys-NH2 [Zhong 2008]; comprehensive overview of SARS-CoV 3CLpro substrate specificity. The hydrophobic pocket in the P2 position at the protease cleavage site is crucial to SARS-CoV 3CLpro-specific binding, which is limited to substitution by hydrophobic residue. The binding interface of SARS-CoV 3CLpro that is facing the P1' position is suggested to be occupied by acidic amino acids, thus the P1' position is intolerant to acidic residue substitution, owing to electrostatic repulsion. Steric hindrance caused by some bulky or branching amino acids in P3 and P2' positions may also hinder the binding of SARS-CoV 3CLpro. In addition to the conserved Gln residue in the P1 position at the SARS-CoV 3CLpro cleavage site, the P2 position, which is exclusively occupied by Leu residue, also serves as another important determinant of substrate specificity. Peptide substrate with Phe replacement in the P2 position is also favorable for SARSCoV 3CLpro cleavage. Ile is intolerant in the P2 position. P1' position, which is frequently occupied by Ser residue, also contributes to the substrate specificity of SARS-CoV 3CLpro considerably. The P1' position is highly unfavorable to the substitution by Pro, Asp, and Glu residues. The substrate specificity of SARS-CoV 3CLpro is less dependent on the P2' and P3 positions at the cleavage site. The peptide cleavage results show that the P3' and P4 positions have no effect on determining the substrate specificity preferences of SARS-CoV 3CLpro [Chu 2006]; DABCYL-Lys-Thr-Ser-Ala-Val-Leu-Gln-Ser-Gly-Phe-Arg-Lys-Met-Glu-EDANS + H2O -> DABCYL-Lys-Thr-Ser-Ala-Val-Leu-Gln + Ser-Gly-Phe-Arg-Lys-Met-Glu-EDANS [Regnier 2009, Ramajayam 2010, Kuo 2009b]; DABCYL-Lys-Asn-Ser-Thr-Leu-Gln-Ser-Gly-Leu-Arg-Lys-Glu-EDANS + H2O -> DABCYL-Lys-Asn-Ser-Thr-Leu-Gln + Ser-Gly-Leu-Arg-Lys-Glu-EDANS [Ryu 2010]; Thr-Ser-Ala-Val-Leu-Gln-p-nitroanilide + H2O -> Thr-Ser-Ala-Val-Leu-Gln + p-nitroaniline [Cheng 2010, Luo 2009, Li 2010]; L-Thr-L-Ser-L-Ala-L-Val-L-Leu-L-Gln-4-nitroanilide + H2O -> L-Thr-L-Ser-L-Ala-L-Val-L-Leu-L-Gln + 4-nitroaniline [Luo 2009]
Substrates and products in Severe acute respiratory syndrome-related coronavirus: dabcyl-KTSAVLQSGFRKME-EDANS + H2O -> ? [Kuo 2009b]; no cleavage of SAVLQPGFRK [Kuo 2009b]; SAVLQEGFRK + H2O -> SAVLQ + EGFRK (the cleavage rate of the mutant enzyme T25G is remarkably higher compared to the wild type enzyme) [Kuo 2009b]; SAVLQFGFRK + H2O -> SAVLQ + FGFRK (the cleavage rate of the mutant enzyme T25G is remarkably higher compared to the wild type enzyme) [Kuo 2009b]; SAVLQGGFRK + H2O -> SAVLQ + GGFRK (the cleavage rate of the mutant enzyme T25G is similar to the wild type enzyme) [Kuo 2009b]; SAVLQHGFRK + H2O -> SAVLQ + HGFRK (low activity) [Kuo 2009b]; SAVLQKGFRK + H2O -> SAVLQ + KGFRK (low activity) [Kuo 2009b]; SAVLQLGFRK + H2O -> SAVLQ + LGFRK (the cleavage rate of the mutant enzyme T25G is remarkably higher compared to the wild type enzyme) [Kuo 2009b]; SAVLQMGFRK + H2O -> SAVLQ + MGFRK (the cleavage rate of the mutant enzyme T25G is remarkably higher compared to the wild type enzyme) [Kuo 2009b]; SAVLQSGFRK + H2O -> SAVLQ + SGFRK (best substrate for both, wild type and mutant enzyme T25G) [Kuo 2009b]; SAVLQWGFRK + H2O -> SAVLQ + WGFRK (low activity) [Kuo 2009b]; Ser-Ala-Val-Leu-Gln-Leu-Gly-Phe-Arg-Lys + H2O -> Ser-Ala-Val-Leu-Gln + Leu-Gly-Phe-Arg-Lys (substrate for T25G mutant protein) [Kuo 2009b]; Ser-Ala-Val-Leu-Gln-Met-Gly-Phe-Arg-Lys + H2O -> Ser-Ala-Val-Leu-Gln + Met-Gly-Phe-Arg-Lys [Kuo 2009b]; Ser-Ala-Val-Leu-Gln-Ser-Gly-Phe-Arg-Lys + H2O -> Ser-Ala-Val-Leu-Gln + Ser-Gly-Phe-Arg-Lys [Kuo 2009b]; Dabcyl-KTSAVLQSGFRKME-EDANS-amide + H2O -> Dabcyl-KTSAVLQ + SGFRKME-EDANS-amide [Zhu 2011]; no activity towards SWTSAVKQSGFRKWA, SWTSAVRQSGFRKWA, SWTSAVEQSGFRKWA, and SWTSAVDQSGFRKWA [Zhu 2011]; the substrate specificity of the enzyme requires glutamine in the P1 position and a large hydrophobic residue in the P2 position [Zhu 2011]; SWTSAVAQSGFRKWA + H2O -> SWTSAVAQ + SGFRKWA (less than 10% activity compared to SWTSAVLQSGFRKWA) [Zhu 2011]; SWTSAVCQSGFRKWA + H2O -> SWTSAVCQ + SGFRKWA (less than 1% activity compared to SWTSAVLQSGFRKWA) [Zhu 2011]; SWTSAVFQSGFRKWA + H2O -> SWTSAVFQ + SGFRKWA (about 70% activity compared to SWTSAVLQSGFRKWA) [Zhu 2011]; SWTSAVHQSGFRKWA + H2O -> SWTSAVHQ + SGFRKWA (less than 5% activity compared to SWTSAVLQSGFRKWA) [Zhu 2011]; SWTSAVIQSGFRKWA + H2O -> SWTSAVIQ + SGFRKWA (about 45% activity compared to SWTSAVLQSGFRKWA) [Zhu 2011]; SWTSAVLQSGFRKWA + H2O -> SWTSAVLQ + SGFRKWA (100% activity) [Zhu 2011]; SWTSAVMQSGFRKWA + H2O -> SWTSAVMQ + SGFRKWA (about 58% activity compared to SWTSAVLQSGFRKWA) [Zhu 2011]

References:
[Xu 2005] Xu, T.; Ooi, A.; Lee, H.C.; Wilmouth, R.; Liu, D.X.; Lescar, J. Structure of the SARS coronavirus main proteinase as an active C2 crystallographic dimer (2005), Acta Crystallogr. Sect. F, 61, 964-966.
[Zhang 2004] Zhang, X.W.; Yap, Y.L. Old drugs as lead compounds for a new disease? Binding analysis of SARS coronavirus main proteinase with HIV, psychotic and parasite drugs (2004), Bioorg. Med. Chem., 12, 2517-2521.
[Graziano 2006a] Graziano, V.; McGrath, W.J.; DeGruccio, A.M.; Dunn, J.J.; Mangel, W.F. Enzymatic activity of the SARS coronavirus main proteinase dimer (2006), FEBS Lett., 580, 2577-2583.
[Tan 2005] Tan, J.; Verschueren, K.H.; Anand, K.; Shen, J.; Yang, M.; Xu, Y.; Rao, Z.; Bigalke, J.; Heisen, B.; Mesters, J.R.; Chen, K.; Shen, X.; Jiang, H.; Hilgenfeld, R. pH-dependent conformational flexibility of the SARS-CoV main proteinase (M(pro)) dimer: molecular dynamics simulations and multiple X-ray structure analyses (2005), J. Mol. Biol., 354, 25-40.
[Graziano 2006b] Graziano, V.; McGrath, W.J.; Yang, L.; Mangel, W.F. SARS CoV main proteinase: The monomer-dimer equilibrium dissociation constant (2006), Biochemistry, 45, 14632-14641.
[Goetz 2007] Goetz, D.H.; Choe, Y.; Hansell, E.; Chen, Y.T.; McDowell, M.; Jonsson, C.B.; Roush, B.C.; McKerrow, J.; Craik, C.S. Substrate specificity profiling and identification of a new class of inhibitor for the major protease of the SARS coronavirus (2007), Biochemistry, 46, 8744-8752.
[Solowiej 2008] Solowiej, J.; Thomson, J.A.; Ryan, K.; Luo, C.; He, M.; Lou, J.; Murray, B.W. Steady-state and pre-steady-state kinetic evaluation of severe acute respiratory syndrome coronavirus (SARS-CoV) 3CLpro cysteine protease: development of an ion-pair model for catalysis (2008), Biochemistry, 47, 2617-2630.
[Hamill 2006] Hamill, P.; Hudson, D.; Kao, R.Y.; Chow, P.; Raj, M.; Xu, H.; Richer, M.J.; Jean, F. Development of a red-shifted fluorescence-based assay for SARS-coronavirus 3CL protease: identification of a novel class of anti-SARS agents from the tropical marine sponge Axinella corrugata (2006), Biol. Chem., 387, 1063-1074.
[Chen 2006a] Chen, L.; Li, J.; Luo, C.; Liu, H.; Xu, W.; Chen, G.; Liew, O.W.; Zhu, W.; Puah, C.M.; Shen, X.; Jiang, H. Binding interaction of quercetin-3-beta -galactoside and its synthetic derivatives with SARS-CoV 3CLpro: Structure-activity relationship studies reveal salient pharmacophore features (2006), Bioorg. Med. Chem., 14, 8295-8306.
[Niu 2008] Niu, C.; Yin, J.; Zhang, J.; Vederas, J.C.; James, M.N. Molecular docking identifies the binding of 3-chloropyridine moieties specifically to the S1 pocket of SARS-CoV Mpro (2008), Bioorg. Med. Chem., 16, 293-302.
[Ghosh 2007] Ghosh, A.K.; Xi, K.; Grum-Tokars, V.; Xu, X.; Ratia, K.; Fu, W.; Houser, K.V.; Baker, S.C.; Johnson, M.E.; Mesecar, A.D. Structure-based design, synthesis, and biological evaluation of peptidomimetic SARS-CoV 3CLpro inhibitors (2007), Bioorg. Med. Chem. Lett., 17, 5876-5880.
[Chang 2007] Chang, H.; Chou, C.; Chang, G. Reversible unfolding of the severe acute respiratory syndrome coronavirus main protease in guanidinium chloride (2007), Biophys. J., 92, 1374-1383.
[Wu 2006] Wu, C.; King, K.; Kuo, C.; Fang, J.; Wu, Y.; Ho, M.; Liao, C.; Shie, J.; Liang, P.; Wong, C. Stable benzotriazole esters as mechanism-based inactivators of the severe acute respiratory syndrome 3CL protease (2006), Chem. Biol., 13, 261-268.
[Shao 2007] Shao, Y.; Yang, W.; Peng, H.; Hsu, M.; Tsai, K.; Kuo, T.; Wang, A.H.; Liang, P.; Lin, C.; Yang, A.; Wong, C. Structure-based design and synthesis of highly potent SARS-CoV 3CL protease inhibitors (2007), Chembiochem, 8, 1654-1657.
[Lai 2006] Lai, L.; Han, X.; Chen, H.; Wei, P.; Huang, C.; Liu, S.; Fan, K.; Zhou, L.; Liu, Z.; Pei, J.; Liu, Y. Quaternary structure, substrate selectivity and inhibitor design for SARS 3C-like proteinase (2006), Curr. Pharm. Des., 12, 4555-4564.
[Liang 2006] Liang, P. Characterization and inhibition of SARS-coronavirus main protease (2006), Curr. Top. Med. Chem., 6, 361-376.
[Shi 2006] Shi, J.; Song, J. The catalysis of the SARS 3C-like protease is under extensive regulation by its extra domain (2006), FEBS J., 273, 1035-1045.
[Chen 2006b] Chen, H.; Wei, P.; Huang, C.; Tan, L.; Liu, Y.; Lai, L. Only one protomer is active in the dimer of SARS 3C-like proteinase (2006), J. Biol. Chem., 281, 13894-13898.
[Yang 2006] Yang, S.; Chen, S.; Hsu, M.; Wu, J.; Tseng, C.K.; Liu, Y.; Chen, H.; Kuo, C.; Wu, C.; Chang, L.; Chen, W.; Liao, S.; Chang, T.; Hung, H.; Shr, H.; Liu, C.; Huang, Y.; Chang, L.; Hsu, J.; Peters, C.J.; Wang, A.H.; Hsu, M. Synthesis, crystal structure, structure-activity relationships, and antiviral activity of a potent SARS coronavirus 3CL protease inhibitor (2006), J. Med. Chem., 49, 4971-4980.
[Lu 2006] Lu, I.; Mahindroo, N.; Liang, P.; Peng, Y.; Kuo, C.; Tsai, K.; Hsieh, H.; Chao, Y.; Wu, S. Structure-based drug design and structural biology study of novel nonpeptide inhibitors of severe acute respiratory syndrome coronavirus main protease (2006), J. Med. Chem., 49, 5154-5161.
[Wen 2007] Wen, C.; Kuo, Y.; Jan, J.; Liang, P.; Wang, S.; Liu, H.; Lee, C.; Chang, S.; Kuo, C.; Lee, S.; Hou, C.; Hsiao, P.; Chien, S.; Shyur, L.; Yang, N. Specific plant terpenoids and lignoids possess potent antiviral activities against severe acute respiratory syndrome coronavirus (2007), J. Med. Chem., 50, 4087-4095.
[Lee 2007] Lee, T.; Cherney, M.M.; Liu, J.; James, K.E.; Powers, J.C.; Eltis, L.D.; James, M.N. Crystal structures reveal an induced-fit binding of a substrate-like aza-peptide epoxide to SARS coronavirus main peptidase (2007), J. Mol. Biol., 366, 916-932.
[Yin 2007] Yin, J.; Niu, C.; Cherney, M.M.; Zhang, J.; Huitema, C.; Eltis, L.D.; Vederas, J.C.; James, M.N. A mechanistic view of enzyme inhibition and peptide hydrolysis in the active site of the SARS-CoV 3C-like peptidase (2007), J. Mol. Biol., 371, 1060-1074.
[Zheng 2007] Zheng, K.; Ma, G.; Zhou, J.; Min, Z.; Zhao, W.; Jiang, Y.; Yu, Q.; Feng, J. Insight into the activity of SARS main protease: molecular dynamics study of dimeric and monomeric form of enzyme (2007), Proteins Struct. Funct. Bioinform., 66, 467-479.
[Lin 2008] Lin, P.Y.; Chou, C.Y.; Chang, H.C.; Hsu, W.C.; Chang, G.G. Correlation between dissociation and catalysis of SARS-CoV main protease (2008), Arch. Biochem. Biophys., 472, 34-42.
[Fan 2004] Fan, K.; Wei, P.; Feng, Q.; Chen, S.; Huang, C.; Ma, L.; Lai, B.; Pei, J.; Liu, Y.; Chen, J.; Lai, L.J. Biosynthesis, purification, and substrate specificity of severe acute respiratory syndrome coronavirus 3C-like proteinase (2004), Biol. Chem., 279, 1637-1642.
[Zhang 2008] Zhang, J.; Huitema, C.; Niu, C.; Yin, J.; James, M.N.; Eltis, L.D.; Vederas, J.C. Aryl methylene ketones and fluorinated methylene ketones as reversible inhibitors for severe acute respiratory syndrome (SARS) 3C-like proteinase (2008), Bioorg. Chem., 36, 229-240.
[Mukherjee 2008] Mukherjee, P.; Desai, P.; Ross, L.; White, E.L.; Avery, M.A. Structure-based virtual screening against SARS-3CL(pro) to identify novel non-peptidic hits (2008), Bioorg. Med. Chem., 16, 4138-4149.
[Shao 2008] Shao, Y.M.; Yang, W.B.; Kuo, T.H.; Tsai, K.C.; Lin, C.H.; Yang, A.S.; Liang, P.H.; Wong, C.H. Design, synthesis, and evaluation of trifluoromethyl ketones as inhibitors of SARS-CoV 3CL protease (2008), Bioorg. Med. Chem., 16, 4652-4660.
[Akaji 2008] Akaji, K.; Konno, H.; Onozuka, M.; Makino, A.; Saito, H.; Nosaka, K. Evaluation of peptide-aldehyde inhibitors using R188I mutant of SARS 3CL protease as a proteolysis-resistant mutant (2008), Bioorg. Med. Chem., 16, 9400-9408.
[Ghosh 2008] Ghosh, A.K.; Gong, G.; Grum-Tokars, V.; Mulhearn, D.C.; Baker, S.C.; Coughlin, M.; Prabhakar, B.S.; Sleeman, K.; Johnson, M.E.; Mesecar, A.D. Design, synthesis and antiviral efficacy of a series of potent chloropyridyl ester-derived SARS-CoV 3CLpro inhibitors (2008), Bioorg. Med. Chem. Lett., 18, 5684-5688.
[Phakthanakanok 2009] Phakthanakanok, K.; Ratanakhanokchai, K.; Kyu, K.L.; Sompornpisut, P.; Watts, A.; Pinitglang, S. A computational analysis of SARS cysteine proteinase-octapeptide substrate interaction: implication for structure and active site binding mechanism (2009), BMC Bioinformatics, 10 Suppl 1, S48.
[Bacha 2008] Bacha, U.; Barrila, J.; Gabelli, S.B.; Kiso, Y.; Mario Amzel, L.; Freire, E. Development of broad-spectrum halomethyl ketone inhibitors against coronavirus main protease 3CL(pro) (2008), Chem. Biol. Drug Des., 72, 34-49.
[Yang 2008] Yang, Q.; Chen, L.; He, X.; Gao, Z.; Shen, X.; Bai, D. Design and synthesis of cinanserin analogs as severe acute respiratory syndrome coronavirus 3CL protease inhibitors (2008), Chem. Pharm. Bull., 56, 1400-1405.
[Kuo 2009a] Kuo, C.J.; Liu, H.G.; Lo, Y.K.; Seong, C.M.; Lee, K.I.; Jung, Y.S.; Liang, P.H. Individual and common inhibitors of coronavirus and picornavirus main proteases (2009), FEBS Lett., 583, 549-555.
[Chen 2008b] Chen, S.; Zhang, J.; Hu, T.; Chen, K.; Jiang, H.; Shen, X. Residues on the dimer interface of SARS coronavirus 3C-like protease: dimer stability characterization and enzyme catalytic activity analysis (2008), J. Biochem., 143, 525-536.
[Lee 2009] Lee, C.C.; Kuo, C.J.; Ko, T.P.; Hsu, M.F.; Tsui, Y.C.; Chang, S.C.; Yang, S.; Chen, S.J.; Chen, H.C.; Hsu, M.C.; Shih, S.R.; Liang, P.H.; Wang, A.H. Structural basis of inhibition specificities of 3C and 3C-like proteases by zinc-coordinating and peptidomimetic Compounds (2009), J. Biol. Chem., 284, 7646-7655.
[Taranto 2008] Taranto, A.G.; Carvalho, P.; Avery, M.A. QM/QM studies for Michael reaction in coronavirus main protease (3CL Pro) (2008), J. Mol. Graph. Model., 27, 275-285.
[Zhong 2008] Zhong, N.; Zhang, S.; Zou, P.; Chen, J.; Kang, X.; Li, Z.; Liang, C.; Jin, C.; Xia, B. Without its N-finger, the main protease of severe acute respiratory syndrome coronavirus can form a novel dimer through its C-terminal domain (2008), J. Virol., 82, 4227-4234.
[Shi 2008] Shi, J.; Sivaraman, J.; Song, J. Mechanism for controlling the dimer-monomer switch and coupling dimerization to catalysis of the severe acute respiratory syndrome coronavirus 3C-like protease (2008), J. Virol., 82, 4620-4629.
[Chu 2006] Chu, L.H.; Choy, W.Y.; Tsai, S.N.; Rao, Z.; Ngai, S.M. Rapid peptide-based screening on the substrate specificity of severe acute respiratory syndrome (SARS) coronavirus 3C-like protease by matrix-assisted laser desorption/ionization time-of-flight mass spectrometry (2006), Protein Sci., 15, 699-709.
[Zhong 2009] Zhong, N.; Zhang, S.; Xue, F.; Kang, X.; Zou, P.; Chen, J.; Liang, C.; Rao, Z.; Jin, C.; Lou, Z.; Xia, B. C-terminal domain of SARS-CoV main protease can form a 3D domain-swapped dimer (2009), Protein Sci., 18, 839-844.
[Regnier 2009] Regnier, T.; Sarma, D.; Hidaka, K.; Bacha, U.; Freire, E.; Hayashi, Y.; Kiso, Y. New developments for the design, synthesis and biological evaluation of potent SARS-CoV 3CL(pro) inhibitors (2009), Bioorg. Med. Chem. Lett., 19, 2722-2727.
[Ryu 2010] Ryu, Y.B.; Park, S.J.; Kim, Y.M.; Lee, J.Y.; Seo, W.D.; Chang, J.S.; Park, K.H.; Rho, M.C.; Lee, W.S. SARS-CoV 3CLpro inhibitory effects of quinone-methide triterpenes from Tripterygium regelii (2010), Bioorg. Med. Chem. Lett., 20, 1873-1876.
[Ramajayam 2010] Ramajayam, R.; Tan, K.P.; Liu, H.G.; Liang, P.H. Synthesis, docking studies, and evaluation of pyrimidines as inhibitors of SARS-CoV 3CL protease (2010), Bioorg. Med. Chem. Lett., 20, 3569-3572.
[Cheng 2010] Cheng, S.C.; Chang, G.G.; Chou, C.Y. Mutation of Glu-166 blocks the substrate-induced dimerization of SARS coronavirus main protease (2010), Biophys. J., 98, 1327-1336.
[Luo 2009] Luo, W.; Su, X.; Gong, S.; Qin, Y.; Liu, W.; Li, J.; Yu, H.; Xu, Q. Anti-SARS coronavirus 3C-like protease effects of Rheum palmatum L. extracts (2009), Biosci. Trends, 3, 124-126.
[Kuo 2009b] Kuo, C.J.; Shih, Y.P.; Kan, D.; Liang, P.H. Engineering a novel endopeptidase based on SARS 3CL(pro) (2009), Biotechniques, 47, 1029-1032.
[Li 2010] Li, C.; Qi, Y.; Teng, X.; Yang, Z.; Wei, P.; Zhang, C.; Tan, L.; Zhou, L.; Liu, Y.; Lai, L. Maturation mechanism of severe acute respiratory syndrome (SARS) coronavirus 3C-like proteinase (2010), J. Biol. Chem., 285, 28134-28140.
[Zhu 2011] Zhu, L.; George, S.; Schmidt, M.F.; Al-Gharabli, S.I.; Rademann, J.; Hilgenfeld, R. Peptide aldehyde inhibitors challenge the substrate specificity of the SARS-coronavirus main protease (2011), Antiviral Res., 92, 204-212.
[Barrila 2010] Barrila, J.; Gabelli, S.B.; Bacha, U.; Amzel, L.M.; Freire, E. Mutation of Asn28 disrupts the dimerization and enzymatic activity of SARS 3CLpro (2010), Biochemistry, 49, 4308-4317.
[Okamoto 2010] Okamoto, D.N.; Oliveira, L.C.; Kondo, M.Y.; Cezari, M.H.; Szeltner, Z.; Juhasz, T.; Juliano, M.A.; Polgar, L.; Juliano, L.; Gouvea, I.E. Increase of SARS-CoV 3CL peptidase activity due to macromolecular crowding effects in the milieu composition (2010), Biol. Chem., 391, 1461-1468.
[Nguyen 2011] Nguyen, T.T.; Ryu, H.J.; Lee, S.H.; Hwang, S.; Breton, V.; Rhee, J.H.; Kim, D. Virtual screening identification of novel severe acute respiratory syndrome 3C-like protease inhibitors and in vitro confirmation (2011), Bioorg. Med. Chem. Lett., 21, 3088-3091.
[Ahn 2010] Ahn, T.; Kuo, C.; Liu, H.; Ha, D.; Liang, P.; Jung, Y. Synthesis and evaluation of benzoquinolinone derivatives as SARS-CoV 3CL protease inhibitors (2010), Bull. Korean Chem. Soc., 31, 87-91.
[Akaji 2011] Akaji, K.; Konno, H.; Mitsui, H.; Teruya, K.; Shimamoto, Y.; Hattori, Y.; Ozaki, T.; Kusunoki, M.; Sanjoh, A. Structure-based design, synthesis, and evaluation of peptide-mimetic SARS 3CL protease inhibitors (2011), J. Med. Chem., 54, 7962-7973.
[Chuck 2010] Chuck, C.; Chong, L.; Chen, C.; Chow, H.; Wan, D.; Wong, K. Profiling of substrate specificity of SARS-CoV 3CLpro (2010), PLoS ONE, 5, e13197.
[Wu 2013] Wu, C.G.; Cheng, S.C.; Chen, S.C.; Li, J.Y.; Fang, Y.H.; Chen, Y.H.; Chou, C.Y. Mechanism for controlling the monomer-dimer conversion of SARS coronavirus main protease (2013), Acta Crystallogr. Sect. D, 69, 747-755.
[Paasche 2014] Paasche, A.; Zipper, A.; Schaefer, S.; Ziebuhr, J.; Schirmeister, T.; Engels, B. Evidence for substrate binding-induced zwitterion formation in the catalytic Cys-His dyad of the SARS-CoV main protease (2014), Biochemistry, 53, 5930-5946.
[Turlington 2013] Turlington, M.; Chun, A.; Tomar, S.; Eggler, A.; Grum-Tokars, V.; Jacobs, J.; Daniels, J.S.; Dawson, E.; Saldanha, A.; Chase, P.; Baez-Santos, Y.M.; Lindsley, C.W.; Hodder, P.; Mesecar, A.D.; Stauffer, S.R. Discovery of N-(benzo[1,2,3]triazol-1-yl)-N-(benzyl)acetamidophenyl carboxamides as severe acute respiratory syndrome coronavirus (SARS-CoV) 3CLpro inhibitors: identification of ML300 and noncovalent nanomolar inhibitors with an induced-fit binding (2013), Bioorg. Med. Chem. Lett., 23, 6172-6177.
[Thanigaimalai 2013a] Thanigaimalai, P.; Konno, S.; Yamamoto, T.; Koiwai, Y.; Taguchi, A.; Takayama, K.; Yakushiji, F.; Akaji, K.; Kiso, Y.; Kawasaki, Y.; Chen, S.E.; Naser-Tavakolian, A.; Schoen, A.; Freire, E.; Hayashi, Y. Design, synthesis, and biological evaluation of novel dipeptide-type SARS-CoV 3CL protease inhibitors: structure-activity relationship study (2013), Eur. J. Med. Chem., 65, 436-447.
[Thanigaimalai 2013b] Thanigaimalai, P.; Konno, S.; Yamamoto, T.; Koiwai, Y.; Taguchi, A.; Takayama, K.; Yakushiji, F.; Akaji, K.; Chen, S.E.; Naser-Tavakolian, A.; Schoen, A.; Freire, E.; Hayashi, Y. Development of potent dipeptide-type SARS-CoV 3CL protease inhibitors with novel P3 scaffolds: design, synthesis, biological evaluation, and docking studies (2013), Eur. J. Med. Chem., 68, 372-384.
[Muramatsu 2013] Muramatsu, T.; Kim, Y.T.; Nishii, W.; Terada, T.; Shirouzu, M.; Yokoyama, S. Autoprocessing mechanism of severe acute respiratory syndrome coronavirus 3C-like protease (SARS-CoV 3CLpro) from its polyproteins (2013), FEBS J., 280, 2002-2013.
[Krichel 2020] Krichel, B.; Falke, S.; Hilgenfeld, R.; Redecke, L.; Uetrecht, C. Processing of the SARS-CoV pp1a/ab nsp7-10 region (2020), Biochem. J., 477, 1009-1019 .
[Shimamoto 2015] Shimamoto, Y.; Hattori, Y.; Kobayashi, K.; Teruya, K.; Sanjoh, A.; Nakagawa, A.; Yamashita, E.; Akaji, K. Fused-ring structure of decahydroisoquinoline as a novel scaffold for SARS 3CL protease inhibitor (2015), Bioorg. Med. Chem., 23, 876-890 .
[Ohnishi 2019] Ohnishi, K.; Hattori, Y.; Kobayashi, K.; Akaji, K. Evaluation of a non-prime site substituent and warheads combined with a decahydroisoquinolin scaffold as a SARS 3CL protease inhibitor (2019), Bioorg. Med. Chem., 27, 425-435 .
[Yoshizawa 2020] Yoshizawa, S.I.; Hattori, Y.; Kobayashi, K.; Akaji, K. Evaluation of an octahydroisochromene scaffold used as a novel SARS 3CL protease inhibitor (2020), Bioorg. Med. Chem., 28, 115273 .
[Konno 2017] Konno, H.; Onuma, T.; Nitanai, I.; Wakabayashi, M.; Yano, S.; Teruya, K.; Akaji, K. Synthesis and evaluation of phenylisoserine derivatives for the SARS-CoV 3CL protease inhibitor (2017), Bioorg. Med. Chem. Lett., 27, 2746-2751 .
[Teruya 2016] Teruya, K.; Hattori, Y.; Shimamoto, Y.; Kobayashi, K.; Sanjoh, A.; Nakagawa, A.; Yamashita, E.; Akaji, K. Structural basis for the development of SARS 3CL protease inhibitors from a peptide mimic to an aza-decaline scaffold (2016), Biopolymers, 106, 391-403 .
[Morse 2020] Morse, J.; Lalonde, T.; Xu, S.; Liu, W. Learning from the Past Possible urgent prevention and treatment options for severe acute respiratory infections caused by 2019-nCoV (2020), ChemBioChem, 21, 730-738 .
[Wang 2017] Wang, L.; Bao, B.B.; Song, G.Q.; Chen, C.; Zhang, X.M.; Lu, W.; Wang, Z.; Cai, Y.; Li, S.; Fu, S.; Song, F.H.; Yang, H.; Wang, J.G. Discovery of unsymmetrical aromatic disulfides as novel inhibitors of SARS-CoV main protease Chemical synthesis, biological evaluation, molecular docking and 3D-QSAR study (2017), Eur. J. Med. Chem., 137, 450-461 .
[Jo 2020] Jo, S.; Kim, S.; Shin, D.H.; Kim, M.S. Inhibition of SARS-CoV 3CL protease by flavonoids (2020), J. Enzyme Inhib. Med. Chem., 35, 145-151 .
[Muramatsu 2016] Muramatsu, T.; Takemoto, C.; Kim, Y.T.; Wang, H.; Nishii, W.; Terada, T.; Shirouzu, M.; Yokoyama, S. SARS-CoV 3CL protease cleaves its C-terminal autoprocessing site by novel subsite cooperativity (2016), Proc. Natl. Acad. Sci. USA, 113, 12997-13002 .
[Lim 2019] Lim, L.; Gupta, G.; Roy, A.; Kang, J.; Srivastava, S.; Shi, J.; Song, J. Structurally- and dynamically-driven allostery of the chymotrypsin-like proteases of SARS, Dengue and Zika viruses (2019), Prog. Biophys. Mol. Biol., 143, 52-66 .
[Li 2016] Li, C.; Teng, X.; Qi, Y.; Tang, B.; Shi, H.; Ma, X.; Lai, L. Conformational flexibility of a short loop near the active site of the SARS-3CLpro is essential to maintain catalytic activity (2016), Sci. Rep., 6, 20918 .
[Zhang 2020] Zhang, L.; Lin, D.; Sun, X.; Curth, U.; Drosten, C.; Sauerhering, L.; Becker, S.; Rox, K.; Hilgenfeld, R. Crystal structure of SARS-CoV-2 main protease provides a basis for design of improved alpha-ketoamide inhibitors (2020), Science, 368, 409-412.